Pathway figure: Regulation and function of SK1
Paper: Sphingosine Kinase and Sphingosine 1-Phosphate in Cardioprotection. Joel S. Karliner. J Cardiovasc Pharmacol. ;53(3):189-197. PMC2835544, F1

Caption: Regulation and function of SK1. The diagram depicts some of the negative and positive regulators of SK1 activity and the synthesis and location of the SK1/S1P pathway either present in the heart or derived experimentally. A key feature of this pathway is the conversion of the ubiquitous membrane lipid sphingomyelin by several sphingomyelinases manufactured intracellularly that act both at the membrane level and extracellularly. This results in the generation of ceramide that is deacylated by neutral ceramidase, yielding sphingosine, which is then converted to S1P by the action of SK1. As noted in the text, activation of SK1 in the heart is inhibited by I/R injury and is stimulated by monoganglioside GM-1 that like IPC requires activation of PKCε. SK1 activity can also be influenced negatively or positively by the interacting proteins shown and by many other agonists described in the text. As shown in the figure, SK1 generates intracellular S1P that may act in as yet poorly defined ways on mitochondria, nuclei, or other targets. Intracellular S1P is known to be exported (“inside-out signaling”) to act as an autocrine or paracrine messenger via G-protein–coupled cell surface receptors. A second isoform of SK (SK2) is also responsible for S1P generation (not shown). The location of S1P generation within the cell may determine its effect, but the outcomes of such location-based effects have not been determined. As shown in the figure, S1P is also generated extracellularly by a sequence of enzyme reactions similar to those described above. I/R, ischemia/reperfusion.
